Pathway: L-methionine biosynthesis via salvage pathway
Organism: Dechloromonas aromatica (strain RCB)

Class: Amino-acid biosynthesis

Sub-pathway: L-methionine from S-methyl-5-thio-alpha-D-ribose 1-phosphate
Step 1 of 6: Methylthioribose-1-phosphate isomerase, gene mtnA (Daro_3335), UniProt Q47AR7, EC 5.3.1.23
  5-(methylsulfanyl)-alpha-D-ribose 1-phosphate = 5-(methylsulfanyl)-D-ribulose 1-phosphate [RHEA:19989]
  Evidence for the pathway: by sequence model
